Caption: The two compartment (or two cell-type) hypothesis. Two different cell types exist within an adipose tissue depot; 1) undifferentiated adipocytes which do not synthesize triglyceride and are predominantly glycolytic (left side); 2) differentiated adipocytes which display the phenotype characteristic of mature adipocytes (namely a large triglyceride reservoir) and synthesize triglyceride (right side). The differentiated adipocytes may rely mostly on glyceroneogenesis for the deposition of triglyceride.
Paper: Glyceroneogenesis Is the Dominant Pathway for Triglyceride Glycerol  Synthesis in Vivo in the  Rat. Colleen K. Nye, et al. J Biol Chem. 2008 Oct 10;283(41):27565-27574. PMC2562054, F5
Pathway figure: The two compartment (or two cell-type) hypothesis
